A KEGG ortholog group

## Diseases
Ischiocoxopodopatellar syndrome (H00461)

## Functional classification
KEGG Orthology (KO) > Brite Hierarchies > Protein families: genetic information processing > Transcription factors
Transcription factors > Eukaryotic type > Other transcription factors > T-box

This ortholog is T-box protein 4.
KEGG ortholog K10178
Symbol: TBX4

## Genes in model organisms
Homo sapiens (human): TBX4
Mus musculus (house mouse): Tbx4
Rattus norvegicus (rat): Tbx4
Danio rerio (zebrafish): tbx4

## References
Ouimette JF et al. Divergent transcriptional activities determine limb identity. Nat Commun 1:35 (2010) PMID:20975709
